aliphatic glucosinolate biosynthesis, side chain elongation cycle

Organism: Arabidopsis thaliana
Source: AraCyc 15.0

Reactions in order:
1. 5-(methylthio)-2-oxopentanoate + acetyl-CoA + H2O => H+ + 2-(3'-methylthio)propylmalate + coenzyme A (EC 2.3.3.c; RXNQT-4163)
   enzyme: 2-(3'-methylthio)propylmalate synthase, encoded by AT5G23010.2; evidence: computational
   enzyme: methylthioalkylmalate synthase, encoded by MAM3 (AT5G23020.1); activated by Mn2+; inhibited by EDTA; Km 5-(methylthio)-2-oxopentanoate 476 µM; located in chloroplast; evidence: experimental, PMID 17369439. Note: The cDNA encoding methylthioalkylmalate synthase (MAM3) has been identified and partially characterized in Arabidopsis thaliana. MAM3, also known as MAM-L catalyzes the condensation of acetyl-CoA with a series of ω-methylthio-2-oxoalkanoic acids which are involved in the biosynthesis of the C3 to C8 aliphatic glucosinolates know to occur in Arabidopsis. This molecular function was confirmed by recombinant expression and characterization of the enzyme in E. coli and complementation of MAM3 deficient mutants of Arabidopsis that lack the range of long chain C6 to C8 glucosinolates. The enzyme in general expressed broad substrate specificity towards substrates such as pyruvate and 2-oxoisovalerate converting them to citramalate and 2-isopropylmalate, respectively. However, it has been demonstrated that this does not represent an in vivo activity of the enzyme. MAM3 has been shown to be localized in chloroplasts [PMID 17369439].
   enzyme: methylthioalkylmalate synthase, encoded by MAM1 (AT5G23010.1); located in chloroplast; evidence: experimental, PMID 11706188. Note: The MAM1 gene in Arabidopsis ecotype Columbia encodes a methylthioalkylmalate synthase which is able to condense 2-oxo-4-methylthiobutanoic acid with acetyle-CoA to form 2-(2'-methylthio)ethylmalic acid, when expressed in E.Coli. The corresponding MAM1 allele in ecotype Landsberg is however not able to catalyze the same reaction. The condensation reaction must be catalyzed by a different gene in Landsberg.  The MAM1-encoded methylthioalkylmalate synthase catalyzes the condensation reactions of only the first two rounds of methionine chain elongation in the biosynthesis of methionine-derived glucosinolates. The enzyme requires a divalent metal ion and ATP (or ADP) for activity.  The optimum pH is 8.5. The enzyme requires a divalent metal ion, such as Mn++, for activity.
2. 2-(3'-methylthio)propylmalate <=> 2-(2'-methylthio)propylmaleate + H2O (RXN-18184)
   part of the overall reaction 2-(3'-methylthio)propylmalate <=> 3-(3'-methylthio)propylmalate
   enzyme: methylthioalkylmalate isomerase, encoded by AT2G43100.1, AT4G13430.1; evidence: experimental, PMID 19597944
3. 2-(2'-methylthio)propylmaleate + H2O <=> 3-(3'-methylthio)propylmalate (RXN-18185)
   part of the overall reaction 2-(3'-methylthio)propylmalate <=> 3-(3'-methylthio)propylmalate
   enzyme: methylthioalkylmalate isomerase, encoded by AT2G43100.1, AT4G13430.1; evidence: experimental, PMID 19597944
4. 3-(3'-methylthio)propylmalate + NAD+ <=> 3-isopropyl-6-(methylthio)-2-oxohexanoate + NADH + H+ (RXN-18208)
   enzyme: AT1G31180.2, encoded by AT1G31180.2; evidence: computational
5. 3-isopropyl-6-(methylthio)-2-oxohexanoate + H+ => 6-(methylthio)-2-oxohexanoate + CO2 (RXN-18209; spontaneous)
   part of the overall reaction 3-(3'-methylthio)propylmalate + NAD+ => 6-(methylthio)-2-oxohexanoate + CO2 + NADH
   enzyme: 3-isopropylmalate dehydrogenase, encoded by AtIMD3 (AT1G31180.1), AtIMD2 (AT1G80560.1); evidence: computational
   enzyme: methylthioalkylmalate dehydrogenase, encoded by AtIMD1 (AT5G14200.1); evidence: experimental, PMID 19674406
   enzyme: methylthioalkylmalate dehydrogenase, encoded by AT1G31180.2; evidence: computational
6. 6-(methylthio)-2-oxohexanoate + acetyl-CoA + H2O => H+ + 2-(4'-methylthio)butylmalate + coenzyme A (EC 2.3.3.c; RXNQT-4166)
   enzyme: methylthioalkylmalate synthase, encoded by MAM3 (AT5G23020.1); activated by Mn2+; inhibited by EDTA; Km 6-(methylthio)-2-oxohexanoate 463 µM; located in chloroplast; evidence: experimental, PMID 17369439. Note: DNA encoding methylthioalkylmalate synthase (MAM3) has been identified and partially characterized in Arabidopsis thaliana. MAM3, also known as MAM-L catalyzes the condensation of acetyl-CoA with a series of ω-methylthio-2-oxoalkanoic acids which are involved in the biosynthesis of the C3 to C8 aliphatic glucosinolates know to occur in Arabidopsis. This molecular function was confirmed by recombinant expression and characterization of the enzyme in E. coli and complementation of MAM3 deficient mutants of Arabidopsis that lack the range of long chain C6 to C8 glucosinolates. The enzyme in general expressed broad substrate specificity towards substrates such as pyruvate and 2-oxoisovalerate converting them to citramalate and 2-isopropylmalate, respectively. However, it has been demonstrated that this does not represent an in vivo activity of the enzyme. MAM3 has been shown to be localized in chloroplasts [PMID 17369439].
7. 2-(4'-methylthio)butylmalate <=> 2-(2'-methylthio)butylmaleate + H2O (RXN-18186)
   part of the overall reaction 2-(4'-methylthio)butylmalate <=> 3-(4'-methylthio)butylmalate
   enzyme: methylthioalkylmalate isomerase, encoded by AT2G43100.1, AT4G13430.1; evidence: experimental, PMID 19597944
8. 2-(2'-methylthio)butylmaleate + H2O <=> 3-(4'-methylthio)butylmalate (RXN-18187)
   part of the overall reaction 2-(4'-methylthio)butylmalate <=> 3-(4'-methylthio)butylmalate
   enzyme: methylthioalkylmalate isomerase, encoded by AT2G43100.1, AT4G13430.1; evidence: experimental, PMID 19597944
9. 3-(4'-methylthio)butylmalate + NAD+ <=> 3-isopropyl-7-(methylthio)-2-oxoheptanoate + NADH + H+ (RXN-18206)
   enzyme: AT1G31180.2, encoded by AT1G31180.2; evidence: computational
10. 3-isopropyl-7-(methylthio)-2-oxoheptanoate + H+ => 7-(methylthio)-2-oxoheptanoate + CO2 (RXN-18207; spontaneous)
   part of the overall reaction 3-(4'-methylthio)butylmalate + NAD+ => 7-(methylthio)-2-oxoheptanoate + CO2 + NADH
   enzyme: methylthioalkylmalate dehydrogenase, encoded by AT1G31180.2; evidence: computational
   enzyme: 3-isopropylmalate dehydrogenase, encoded by AtIMD2 (AT1G80560.1), AtIMD3 (AT1G31180.1); evidence: computational
   enzyme: methylthioalkylmalate dehydrogenase, encoded by AtIMD1 (AT5G14200.1); evidence: experimental, PMID 19674406
11. 7-(methylthio)-2-oxoheptanoate + acetyl-CoA + H2O => H+ + 2-(5'-methylthio)pentylmalate + coenzyme A (EC 2.3.3.c; RXNQT-4169)
   enzyme: methylthioalkylmalate synthase, encoded by MAM3 (AT5G23020.1); activated by Mn2+; inhibited by EDTA; located in chloroplast; evidence: experimental, PMID 17369439. Note: DNA encoding methylthioalkylmalate synthase (MAM3) has been identified and partially characterized in Arabidopsis thaliana. MAM3, also known as MAM-L catalyzes the condensation of acetyl-CoA with a series of ω-methylthio-2-oxoalkanoic acids which are involved in the biosynthesis of the C3 to C8 aliphatic glucosinolates know to occur in Arabidopsis. This molecular function was confirmed by recombinant expression and characterization of the enzyme in E. coli and complementation of MAM3 deficient mutants of Arabidopsis that lack the range of long chain C6 to C8 glucosinolates. The enzyme in general expressed broad substrate specificity towards substrates such as pyruvate and 2-oxoisovalerate converting them to citramalate and 2-isopropylmalate, respectively. However, it has been demonstrated that this does not represent an in vivo activity of the enzyme. MAM3 has been shown to be localized in chloroplasts [PMID 17369439].
   follows step 1
12. 2-(5'-methylthio)pentylmalate <=> 2-(2'-methylthio)pentylmaleate + H2O (RXN-18188)
   part of the overall reaction 2-(5'-methylthio)pentylmalate <=> 3-(5'-methylthio)pentylmalate
   enzyme: methylthioalkylmalate isomerase, encoded by AT2G43100.1, AT4G13430.1; evidence: experimental, PMID 19597944
13. 2-(2'-methylthio)pentylmaleate + H2O <=> 3-(5'-methylthio)pentylmalate (RXN-18189)
   part of the overall reaction 2-(5'-methylthio)pentylmalate <=> 3-(5'-methylthio)pentylmalate
   enzyme: methylthioalkylmalate isomerase, encoded by AT2G43100.1, AT4G13430.1; evidence: experimental, PMID 19597944
14. 3-(5'-methylthio)pentylmalate + NAD+ <=> 3-isopropyl-8-(methylthio)-2-oxooctanoate + NADH + H+ (RXN-18204)
   enzyme: AT1G31180.2, encoded by AT1G31180.2; evidence: computational
15. 3-isopropyl-8-(methylthio)-2-oxooctanoate + H+ => 8-(methylthio)-2-oxooctanoate + CO2 (RXN-18205; spontaneous)
   part of the overall reaction 3-(5'-methylthio)pentylmalate + NAD+ => 8-(methylthio)-2-oxooctanoate + CO2 + NADH
   enzyme: 3-isopropylmalate dehydrogenase, encoded by AtIMD2 (AT1G80560.1), AtIMD3 (AT1G31180.1); evidence: computational
   enzyme: methylthioalkylmalate dehydrogenase, encoded by AT1G31180.2; evidence: computational
   enzyme: methylthioalkylmalate dehydrogenase, encoded by AtIMD1 (AT5G14200.1); evidence: experimental, PMID 19674406
16. 8-(methylthio)-2-oxooctanoate + acetyl-CoA + H2O => H+ + 2-(6'-methylthio)hexylmalate + coenzyme A (EC 2.3.3.c; RXNQT-4172)
   enzyme: methylthioalkylmalate synthase, encoded by MAM3 (AT5G23020.1); activated by Mn2+; inhibited by EDTA; Km 8-(methylthio)-2-oxooctanoate 253 µM; located in chloroplast; evidence: experimental, PMID 17369439. Note: DNA encoding methylthioalkylmalate synthase (MAM3) has been identified and partially characterized in Arabidopsis thaliana. MAM3, also known as MAM-L catalyzes the condensation of acetyl-CoA with a series of ω-methylthio-2-oxoalkanoic acids which are involved in the biosynthesis of the C3 to C8 aliphatic glucosinolates know to occur in Arabidopsis. This molecular function was confirmed by recombinant expression and characterization of the enzyme in E. coli and complementation of MAM3 deficient mutants of Arabidopsis that lack the range of long chain C6 to C8 glucosinolates. The enzyme in general expressed broad substrate specificity towards substrates such as pyruvate and 2-oxoisovalerate converting them to citramalate and 2-isopropylmalate, respectively. However, it has been demonstrated that this does not represent an in vivo activity of the enzyme. MAM3 has been shown to be localized in chloroplasts [PMID 17369439].
17. 2-(6'-methylthio)hexylmalate <=> 2-(2'-methylthio)hexylmaleate + H2O (RXN-18190)
   part of the overall reaction 2-(6'-methylthio)hexylmalate <=> 3-(6'-methylthio)hexylmalate
   enzyme: methylthioalkylmalate isomerase, encoded by AT2G43100.1; evidence: experimental, PMID 19493961
   enzyme: methylthioalkylmalate isomerase, encoded by AT4G13430.1; evidence: experimental, PMID 19597944
18. 2-(2'-methylthio)hexylmaleate + H2O <=> 3-(6'-methylthio)hexylmalate (RXN-18191)
   part of the overall reaction 2-(6'-methylthio)hexylmalate <=> 3-(6'-methylthio)hexylmalate
   enzyme: methylthioalkylmalate isomerase, encoded by AT2G43100.1; evidence: experimental, PMID 19493961
   enzyme: methylthioalkylmalate isomerase, encoded by AT4G13430.1; evidence: experimental, PMID 19597944
19. 3-(6'-methylthio)hexylmalate + NAD+ <=> 3-isopropyl-9-(methylthio)-2-oxononanoate + NADH + H+ (RXN-18202)
   enzyme: AT1G31180.2, encoded by AT1G31180.2; evidence: computational
20. 3-isopropyl-9-(methylthio)-2-oxononanoate + H+ => 9-(methylthio)-2-oxononanoate + CO2 (RXN-18203; spontaneous)
   part of the overall reaction 3-(6'-methylthio)hexylmalate + NAD+ => 9-(methylthio)-2-oxononanoate + CO2 + NADH
   enzyme: 3-isopropylmalate dehydrogenase, encoded by AtIMD2 (AT1G80560.1), AtIMD3 (AT1G31180.1); evidence: computational
   enzyme: methylthioalkylmalate dehydrogenase, encoded by AT1G31180.2; evidence: computational
   enzyme: methylthioalkylmalate dehydrogenase, encoded by AtIMD1 (AT5G14200.1); evidence: experimental, PMID 19674406
21. 9-(methylthio)-2-oxononanoate + acetyl-CoA + H2O => H+ + 2-(7'-methylthio)heptylmalate + coenzyme A (EC 2.3.3.c; RXNQT-4175)
   enzyme: methylthioalkylmalate synthase, encoded by MAM3 (AT5G23020.1); activated by Mn2+; inhibited by EDTA; Km 9-(methylthio)-2-oxononanoate 81 µM; located in chloroplast; evidence: experimental, PMID 17369439. Note: DNA encoding methylthioalkylmalate synthase (MAM3) has been identified and partially characterized in Arabidopsis thaliana. MAM3, also known as MAM-L catalyzes the condensation of acetyl-CoA with a series of ω-methylthio-2-oxoalkanoic acids which are involved in the biosynthesis of the C3 to C8 aliphatic glucosinolates know to occur in Arabidopsis. This molecular function was confirmed by recombinant expression and characterization of the enzyme in E. coli and complementation of MAM3 deficient mutants of Arabidopsis that lack the range of long chain C6 to C8 glucosinolates. The enzyme in general expressed broad substrate specificity towards substrates such as pyruvate and 2-oxoisovalerate converting them to citramalate and 2-isopropylmalate, respectively. However, it has been demonstrated that this does not represent an in vivo activity of the enzyme. MAM3 has been shown to be localized in chloroplasts [PMID 17369439].
22. 2-(7'-methylthio)heptylmalate <=> 2-(2'-methylthio)heptylmaleate + H2O (RXN-18192)
   part of the overall reaction 2-(7'-methylthio)heptylmalate <=> 3-(7'-methylthio)heptylmalate
   enzyme: methylthioalkylmalate isomerase, encoded by AT4G13430.1; evidence: experimental, PMID 19597944
   enzyme: methylthioalkylmalate isomerase, encoded by AT2G43100.1; evidence: experimental, PMID 19493961
23. 2-(2'-methylthio)heptylmaleate + H2O <=> 3-(7'-methylthio)heptylmalate (RXN-18193)
   part of the overall reaction 2-(7'-methylthio)heptylmalate <=> 3-(7'-methylthio)heptylmalate
   enzyme: methylthioalkylmalate isomerase, encoded by AT4G13430.1; evidence: experimental, PMID 19597944
   enzyme: methylthioalkylmalate isomerase, encoded by AT2G43100.1; evidence: experimental, PMID 19493961
24. 3-(7'-methylthio)heptylmalate + NAD+ <=> 3-isopropyl-10-(methylthio)-2-oxodecanoate + NADH + H+ (RXN-18200)
   enzyme: AT1G31180.2, encoded by AT1G31180.2; evidence: computational
25. 3-isopropyl-10-(methylthio)-2-oxodecanoate + H+ => 10-(methylthio)-2-oxodecanoate + CO2 (RXN-18201; spontaneous)
   part of the overall reaction 3-(7'-methylthio)heptylmalate + NAD+ => 10-(methylthio)-2-oxodecanoate + CO2 + NADH
   enzyme: 3-isopropylmalate dehydrogenase, encoded by AtIMD2 (AT1G80560.1), AtIMD3 (AT1G31180.1); evidence: computational
   enzyme: methylthioalkylmalate dehydrogenase, encoded by AtIMD1 (AT5G14200.1); evidence: experimental, PMID 19674406
   enzyme: methylthioalkylmalate dehydrogenase, encoded by AT1G31180.2; evidence: computational
26. 10-(methylthio)-2-oxodecanoate + a proteinogenic amino acid <=> L-hexahomomethionine + a 2-oxo carboxylate (EC 2.6.1; RXNQT-4349)
   no enzyme is linked to this step in the database
27. 9-(methylthio)-2-oxononanoate + a proteinogenic amino acid <=> L-pentahomomethionine + a 2-oxo carboxylate (EC 2.6.1; RXNQT-4348)
   no enzyme is linked to this step in the database
   follows step 20
28. 8-(methylthio)-2-oxooctanoate + a proteinogenic amino acid <=> L-tetrahomomethionine + a 2-oxo carboxylate (EC 2.6.1; RXNQT-4347)
   no enzyme is linked to this step in the database
   follows step 15
29. 7-(methylthio)-2-oxoheptanoate + a proteinogenic amino acid <=> L-trihomomethionine + a 2-oxo carboxylate (EC 2.6.1; RXNQT-4346)
   no enzyme is linked to this step in the database
   follows step 10
30. 6-(methylthio)-2-oxohexanoate + a proteinogenic amino acid <=> L-dihomomethionine + a 2-oxo carboxylate (EC 2.6.1; RXNQT-4345)
   enzyme: 2-oxo-6-methylthiohexanoate aminotransferase, encoded by Atbcat-3 (AT3G49680.1); located in chloroplast; evidence: experimental, PMID 18162591
   follows step 5

Genes (8): MAM1, IMS2, IPMI2, IIL1, IMD3, IMD2, IMD1, BCAT3

Identifier: PWYQT-4450
Synonyms: methionine elongation
Pathway class: Glucosinolate Biosynthesis
Linked pathways: 10-(methylthio)-2-oxodecanoate -> glucosinolate biosynthesis from hexahomomethionine; 9-(methylthio)-2-oxononanoate -> glucosinolate biosynthesis from pentahomomethionine; 8-(methylthio)-2-oxooctanoate -> glucosinolate biosynthesis from tetrahomomethionine; 7-(methylthio)-2-oxoheptanoate -> glucosinolate biosynthesis from trihomomethionine; 6-(methylthio)-2-oxohexanoate -> glucosinolate biosynthesis from dihomomethionine; 5-(methylthio)-2-oxopentanoate -> glucosinolate biosynthesis from homomethionine -> L-homomethionine biosynthesis
Evidence: author statement, experimental
References: PMID 12049923, 16669764, 11198818, 15860428, 11402209, 11706188, 14740211, 17369439, 16702431

Summary:
General Background

The biosynthesis of aliphatic glucosinolates is divided into three major stages, first the chain elongation of amino acids such as methionine (this pathway) and phenylalanine, followed by the core biosynthesis of the glucosinolates (compare glucosinolate biosynthesis from homomethionine) and finally secondary modifications of the glucosinolates [PMID 12049923] [PMID 16669764]. 

The structural diversity of glucosinolates results from different precursor amino acids, varying length of the side chain and different patterns of secondary oxidation and esterification. Over 120 different glucosinolates have been described so far in plants [PMID 11198818]. Glucosinolates belong to one of the largest group of secondary metabolites found in the model plant Arabidopsis thaliana [PMID 15860428], where 39 glucosinolates have been identified in 34 different ecotypes indicating the plasticity of glucosinolate biosynthesis. A significant part of that diversity of aliphatic glucosinolates in Arabidopsis is based on varying side chain length [PMID 11402209].

About This Pathway

The reaction sequence that is characteristic for the side chain elongation of methionine comprises three steps. Those reactions form a cycle which is repeatedly run through for the production of the C3 to C8 glucosinolates (the number of C refers to the number of methylene groups in the side chain) found in Arabidopsis [PMID 17369439]. The first step is the condensation of acetyl-CoA with the deaminated 2-oxo-derivative of methionine, followed by the isomerization of the generated 2-malate derivative to form a 3-malate derivative which finally undergoes oxidative decarboxylation yielding a 2-oxo acid that is elongated by one more methylene group and can either reenter the cycle or proceed to the core biosynthetic steps [PMID 16669764].

This side chain elongation cycle very much resembles the reaction sequence being found in leucine biosynthesis. Therefore it was not surprising that enzymes of leucine biosynthesis also function in methionine chain elongation leading to glucosinolate biosynthesis, and vise versa [PMID 18162591, 19597944, 19674406].
